Text mining of the figure suggests these Homo sapiens genes: TREM1, IL6, CDK6, CDK4

Caption: IR injury first initiates (I) oxidative stress and mitochondrial dysfunction, followed by (II) inflammation and (III) epigenetic modification, finally activates (IV) p53/p21 and p16 senescence pathway and cause cellular senescence. (I) IR injury may damage the function of mitochondria in parenchymal cells such as renal tubular epithelial cells, neurons, cardiomyocytes, and hepatocytes, lead to ROS generation through downregulation of TREM-1 and klotho and can also mediated by mitophagy defficiency. (II) Inflammation response is characterized by infiltration of immune cells such as macrophages, neutrophils, and lymphocytes in the mesenchyme which are recruited by ROS generated by oxidative stress initially. The infiltrating inflammatory cells will release pro-inflammatory factors (also known as SASP if released by senescent cells) such as IL-6 and IL-8. Besides, senescent parenchymal cells can also release SASP to amplify the inflammation response. (III) Multiple kinds of epigenetic modification including m6A modification, DNA methylation, histone, and p53 acetylation, miRNAs and LncRNAs are involved in IR-induced senescence. (IV) p53/p21 pathway and p16 pathway are the final signaling to induce cellular senescence.
Paper: Cellular senescence in ischemia/reperfusion injury. Chaojin Chen, et al. Cell Death Discov. 2022;8:420. PMC9576687, F3
Pathway figure: Premature senescence induced by ischemia/reperfusion injury
